Pathway figure: Prostaglandin pathways in duodenal chemosensing
Paper: Prostaglandin pathways in duodenal chemosensing. Yasutada Akiba, et al. J Gastroenterol Hepatol. ;29(0 4):93-98. PMC4451058, F2
Candidate Homo sapiens genes, from OCR of the figure and alias matching: ADO, DUOX2, PGP, NOD2, CFTR
Candidate Mus musculus genes, from OCR of the figure and alias matching: Ado, Duox2, Pgp, Nod2, gs, Gs, ac, Cftr

Caption: Acid exposure increases luminal ATP concentration. ATP stimulates P2Y receptors on the apical membrane of epithelial cells, and then increases intracellular Ca2+ concentration. Ca2+ activates dual oxidase 2 (Duox2), which generates H2O2 in the lumen. H2O2 activates cytosolic phospholipase A2 (cPLA2), followed by cyclooxygenase (COX)-mediated prostaglandin E2 (PGE2) synthesis. PGE2 stimulates EP4 receptor, followed by cystic fibrosis transmembrane conductance regulator (CFTR) stimulation, increasing protective HCO3− secretion. On the other hand, toll-like receptor (TLR) ligand, Pam3 or lipopolysaccharide (LPS), and nucleotide-binding oligomerization domain 2 (NOD2) ligand muramyl dipeptide (MDP) coordinately increases H2O2 production with enhanced ATP release and IkB kinase (IKK) activation. This bacterial sensing pathway also increases PGE2 production and stimulates HCO3− secretion.
